Lysine degradation in Candidatus Midichloria mitochondrii
Subsystem of Lesiczka2024 - Genome-scale Metabolic Model Midichloria mitochondrii (BioModels MODEL2404170001), a genome-scale metabolic model of Candidatus Midichloria mitochondrii. It holds 5 reactions and 4 genes.
The model assigns no subsystems; reactions are grouped by the KEGG pathway of their KEGG reaction, so a group may be only a fragment of its pathway.

1. Acetyl-CoA C-acetyltransferase, EC 2.3.1.9
   2 Acetyl-CoA <-> Acetoacetyl-CoA + CoA  (cytosol)
   Genes: Ir9_Mm_01352 or Ir9_Mm_01353
   Rhea 21036, 21037; KEGG R00238; MetaNetX MNXR95194

2. 5-aminopentanoate:2-oxoglutarate aminotransferase, EC 2.6.1.48
   5-Aminopentanoate + 2-Oxoglutarate <-> L-Glutamate + 5-Oxopentanoate  (cytosol)
   Rhea 10212, 10213; KEGG R02274; MetaNetX MNXR95904

3. Glutarate-semialdehyde:NAD+ oxidoreductase, EC 1.2.1.20
   H2O + NAD+ + 5-Oxopentanoate <-> Glutarate + 2 H+ + NADH  (cytosol)
   Rhea 12064, 12065; KEGG R02401; MetaNetX MNXR102248

4. Glutaryl-CoA synthetase, EC 6.2.1.6
   ATP + CoA + Glutarate -> ADP + Glutaryl-CoA mitochondria + Phosphate  (cytosol)
   Genes: Ir9_Mm_00322
   Rhea 14169, 14170; KEGG R02402; MetaNetX MNXR100212

5. Lysine decarboxylase, EC 4.1.1.18
   H+ + L-Lysine -> 1,5-Diaminopentane + CO2  (cytosol)
   Genes: Ir9_Mm_00757
   Rhea 22352, 22353; KEGG R00462; MetaNetX MNXR101256

Genes: Ir9_Mm_01352, Ir9_Mm_01353, Ir9_Mm_00322, Ir9_Mm_00757